Pathway figure: Cardiac Metabolism and Its Interactions with Contraction, Growth, and Survival of the Cardiomyocte
Paper: Cardiac Metabolism and Its Interactions with Contraction, Growth, and Survival of the Cardiomyocte. Stephen C. Kolwicz, et al. Circ Res. ;113(5):10.1161/CIRCRESAHA.113.302095. PMC3845521, F1

Caption: The energy-yielding substrates (fatty acids, glucose, ketones, and amino acids), via specific catabolic pathways, converge on acetyl CoA production with subsequent entry into the tricarboxylic acid (TCA) cycle. The final step of energy transfer is accomplished through oxidative phosphorylation (OxPhos), supplying greater than 95% of ATP consumed by the heart. The boxes (in pink) above each metabolic pathway indicate the pathological and/or physiological condition in which the specific substrate becomes a predominant contributor to metabolism. TAG, triacylglycerol; DGAT, diacylglycerol acyltransferase; ATGL, adipose triglyceride lipase; mCPT1, muscle form of carnitine palmitoyl transferase; PDH, pyruvate dehydrogenase; TCA, tricarboxcylic acid; O2, oxygen.
